# C1y-C2y:*-*:C1a+C1x+N1x-C1a+C1x+N2x; N1x-N2x:*-*:C1x+C1y-C1x+C2y
KEGG reaction class RC03260 (atom-type changes at the reaction centre, the different atoms and the matched atoms)

[Substrate-product pairs]
  2-Methyl-1-pyrroline / (R)-2-Methylpyrrolidine

[Reactions]
  (R)-2-Methylpyrrolidine + NADP+ <=> 2-Methyl-1-pyrroline + NADPH + H+ (R10730)
